L-threonine biosynthesis in Streptococcus uberis (strain ATCC BAA-854 / 0140J)

Class: Amino-acid biosynthesis

Sub-pathway: L-threonine from L-aspartate
Step 4 of 5: Homoserine kinase, gene thrB (SUB0811), UniProt B9DRZ0, EC 2.7.1.39
  L-homoserine + ATP = O-phospho-L-homoserine + ADP + H(+) [RHEA:13985]
  Location: Cytoplasm
  Function: Catalyzes the ATP-dependent phosphorylation of L-homoserine to L-homoserine phosphate.
  Evidence for the pathway: by sequence model
